Participants:
- ursodeoxycholate: CHEBI:78604; formula C24H39O4, charge -1; SMILES C[C@H](CCC(=O)[O-])[C@H]1CC[C@H]2[C@@H]3[C@@H](O)C[C@@H]4C[C@H](O)CC[C@]4(C)[C@H]3CC[C@]12C
- NAD(+) [NAD(1−)]: CHEBI:57540; formula C21H26N7O14P2, charge -1; SMILES NC(=O)c1ccc[n+]([C@@H]2O[C@H](COP(=O)([O-])OP(=O)([O-])OC[C@H]3O[C@@H](n4cnc5c(N)ncnc54)[C@H](O)[C@@H]3O)[C@@H](O)[C@H]2O)c1
- 7-oxolithocholate: CHEBI:78605; formula C24H37O4, charge -1; SMILES C[C@H](CCC(=O)[O-])[C@H]1CC[C@H]2[C@@H]3C(=O)C[C@@H]4C[C@H](O)CC[C@]4(C)[C@H]3CC[C@]12C
- NADH [NADH(2−)]: CHEBI:57945; formula C21H27N7O14P2, charge -2; SMILES NC(=O)C1=CN([C@@H]2O[C@H](COP(=O)([O-])OP(=O)([O-])OC[C@H]3O[C@@H](n4cnc5c(N)ncnc54)[C@H](O)[C@@H]3O)[C@@H](O)[C@H]2O)C=CC1
- H(+) [hydron]: CHEBI:15378; formula H, charge 1; SMILES [H+]
Reaction SMILES (left to right): [H][C@@]12C[C@H](O)CC[C@]1(C)[C@@]1([H])CC[C@@]3(C)[C@@]([H])(CC[C@]3([H])[C@H](C)CCC(=O)[O-])[C@]1([H])[C@@H](O)C2.NC(=O)C1=CC=C[N+]([C@@H]2O[C@H](COP(=O)([O-])OP(=O)([O-])OC[C@H]3O[C@@H](N4C=NC5=C4N=CN=C5N)[C@H](O)[C@@H]3O)[C@@H](O)[C@H]2O)=C1>>[H][C@]12CC(=O)[C@]3([H])[C@]([H])(CC[C@@]4(C)[C@@]3([H])CC[C@]4([H])[C@H](C)CCC(=O)[O-])[C@@]1(C)CC[C@@H](O)C2.NC(=O)C1=CN([C@@H]2O[C@H](COP(=O)([O-])OP(=O)([O-])OC[C@H]3O[C@@H](N4C=NC5=C4N=CN=C5N)[C@H](O)[C@@H]3O)[C@@H](O)[C@H]2O)C=CC1.[H+]
Status: approved, chemically balanced.

Enzymes curated in Swiss-Prot (5 proteins, 5 organisms):
- Drosophila melanogaster (Fruit fly): scu, 3-hydroxyacyl-CoA dehydrogenase type-2 (O18404; physiological direction left-to-right; experimental; PMID:12917011)
- Homo sapiens (Human): HSD17B10, 3-hydroxyacyl-CoA dehydrogenase type-2 (Q99714; physiological direction left-to-right; experimental; PMID:12917011)
- Bos taurus (Bovine): HSD17B10, 3-hydroxyacyl-CoA dehydrogenase type-2 (O02691; physiological direction left-to-right; by similarity)
- Mus musculus (Mouse): Hsd17b10, 3-hydroxyacyl-CoA dehydrogenase type-2 (O08756; physiological direction left-to-right; by similarity)
- Rattus norvegicus (Rat): Hsd17b10, 3-hydroxyacyl-CoA dehydrogenase type-2 (O70351; physiological direction left-to-right; by similarity)

Literature: PMID:12917011

These participants make up RHEA:42028: ursodeoxycholate + NAD(+) = 7-oxolithocholate + NADH + H(+)
Gene Ontology function: GO:0106283 ursodeoxycholate 7-beta-dehydrogenase (NAD+) activity
